Organism: Bos taurus
Type: enzyme
EC: 3.1.3.16, 3.1.3.53
General function: Signal transduction mechanisms
Specific function: Protein phosphatase that associates with over 200 regulatory proteins to form highly specific holoenzymes which dephosphorylate hundreds of biological targets. Protein phosphatase (PP1) is essential for cell division, it participates in the regulation of glycogen metabolism, muscle contractility and protein synthesis. Involved in regulation of ionic conductances and long-term synaptic plasticity. Component of the PTW/PP1 phosphatase complex, which plays a role in the control of chromatin structure and cell cycle progression during the transition from mitosis into interphase. In balance with CSNK1D and CSNK1E, determines the circadian period length, through the regulation of the speed and rhythmicity of PER1 and PER2 phosphorylation. May dephosphorylate CSNK1D and CSNK1E (By similarity).

Associated metabolites:
Iron; Glycogen; Manganese

Protein: Serine/threonine-protein phosphatase PP1-beta catalytic subunit (gene PPP1CB, UniProt Q3SWW9, BMDBP00646)